Pathway figure: How traditional Chinese medicine can prevent recurrence of common bile duct stones after endoscopic retrograde cholangiopancreatography?
Paper: How traditional Chinese medicine can prevent recurrence of common bile duct stones after endoscopic retrograde cholangiopancreatography?. Haoyu Bian, et al. Front Pharmacol. 2024;15:1363071. PMC11039848, F1
Text mining of the figure suggests these Homo sapiens genes: IL1A, IL1B, RELA, SYT1, GORASP1, WNK1, NR1H4, NFKB1, ABCB11, IL1R1, ABCC2, KLHL1, SYCE1L

Caption: Dysfunction of SO causes recurrence of CBDS. After ERCP, duodenal bacteria entered the biliary system due to dysfunction of SO, which led to disruption of bile acid excretion in hepatocytes by affecting the NF-κB-mediated FXR signalling pathway in the liver.
